image lip

Organism: Plasmodium falciparum 3D7
Source: Malaria Parasite Metabolic Pathways (MPMP)

Roles in the map and the genes that fill them:
- PF3D7_0621000
